CMP-3-deoxy-D-manno-octulosonate biosynthesis in Chelativorans sp. (strain BNC1)

Class: Nucleotide-sugar biosynthesis

Sub-pathway: CMP-3-deoxy-D-manno-octulosonate from 3-deoxy-D-manno-octulosonate and CTP
Step 1 of 1: 3-deoxy-manno-octulosonate cytidylyltransferase, gene kdsB (Meso_4086), UniProt Q11AX2, EC 2.7.7.38
  3-deoxy-alpha-D-manno-oct-2-ulosonate + CTP = CMP-3-deoxy-beta-D-manno-octulosonate + diphosphate [RHEA:23448]
  Location: Cytoplasm
  Function: Activates KDO (a required 8-carbon sugar) for incorporation into bacterial lipopolysaccharide in Gram-negative bacteria.
  Evidence for the pathway: by sequence model
